Automatic matches of the figure's words to Homo sapiens gene names (unchecked): GNA15, PLCD4, GNAT3, PLCG2, GNA14, GNA11, GNAI2, GNAZ, AKR1B10, PLCG1, GNAI3, GNAI1, PLCD1, GNAL, GNAT2, PLCZ1, GPR68, PLCB4, PLCD3, GNAT1, GNAQ, GNAS, PLCB3, PLCE1, GNAO1, PLCB2, PLCB1

Caption: Activation of ovarian cancer G protein-coupled receptor 1 (OGR1) by extracellular acidification. (A) Proton has been suggested as an agonists of OGR1. Cu2+ and Zn2+ inhibit pH-dependent OGR1 activation; and (B) His residues that have been reported to be involved in proton-sensing process are bolded and underlined in OGR1. The interaction between protons and His residues of OGR1 leads to the activation of Gq/11/PLC/Ca2+pathway. PLC: phospholipase C; Gq/11: Gq/11 protein; IP3: inositol 1,4,5-trisphosphate.
Paper: Molecular Actions of Ovarian Cancer G Protein-Coupled Receptor 1 Caused by Extracellular Acidification in Bone. Feng-Lai Yuan, et al. Int J Mol Sci. 2014 Dec;15(12):22365-22373. PMC4284713, Figure 1
Pathway figure: Activation of ovarian cancer G protein-coupled receptor 1 (OGR1) by extracellular acidification
